Organism: Xanthomonas citri pv. citri (strain 306)

Member: Anhydro-N-acetylmuramic acid kinase, gene anmK (XAC3899), UniProt Q8PFS9, EC 2.7.1.170
  1,6-anhydro-N-acetyl-beta-muramate + ATP + H2O = N-acetyl-D-muramate 6-phosphate + ADP + H(+) [RHEA:24952]
  Function: Catalyzes the specific phosphorylation of 1,6-anhydro-N-acetylmuramic acid (anhMurNAc) with the simultaneous cleavage of the 1,6-anhydro ring, generating MurNAc-6-P. Is required for the utilization of anhMurNAc either imported from the medium or derived from its own cell wall murein, and thus plays a role in cell wall recycling.
  Evidence for the pathway: by sequence model
Member: Beta-hexosaminidase, gene nagZ (XAC1334), UniProt Q8PMU1, EC 3.2.1.52
  Hydrolysis of terminal non-reducing N-acetyl-D-hexosamine residues in N-acetyl-beta-D-hexosaminides.
  Location: Cytoplasm
  Evidence for the pathway: by sequence model

Pathway: peptidoglycan recycling (cell wall biogenesis) in Xanthomonas citri pv. citri (strain 306).
